Olfr111 (MGI:MGI:2177494)
GO-CAM causal activity model. Organism: Mus musculus.

Annotated activities:
- Or5v1b acts causally upstream of or within G protein-coupled receptor signaling pathway [sequence orthology: PMID 14611657]
- Or5v1b acts causally upstream of or within sensory perception of smell [sequence orthology: PMID 14611657]
- Or5v1b has olfactory receptor activity [sequence orthology: PMID 14611657]
Other statements:
- Or5v1b (located in membrane) [sequence orthology: PMID 14611657]